HBP1 (Homo sapiens): relations recorded in PhosphoSitePlus

HBP1 has its phosphorylation controlled by MAPK14 [PMID 14612426, 24719451, 25159151, 27251275]; PIM1 [PMID 19276368, 20736484, 23312004, 24719451, 25884760, 27251275 and 1 more].